Reaction: menaquinol-11 + NADP(+) = menaquinone-11 + H(+) + NADPH
Mass and charge balanced.

The same reaction in each source database:
- ModelSEED: NADPH + H+ + MK-11 = NADP + MKH2-11

Names: quinone reductase; DT-diaphorase; NAD(P)H dehydrogenase; NAD(P)H dehydrogenase (quinone); NAD(P)H menadione reductase; NAD(P)H-quinone dehydrogenase; NAD(P)H-quinone oxidoreductase; NAD(P)H2 dehydrogenase (quinone); NAD(P)H: (quinone-acceptor)oxidoreductase; NAD(P)H: menadione oxidoreductase; NAD(P)H:(quinone-acceptor) oxidoreductase; NAD(P)H:quinone oxidoreductase; NADH-menadione reductase; NQO1; NQOR-RXN.c.metaexp.CPD-12128_CPD-9723_NADP_NADPH; QR1; dehydrogenase, reduced nicotinamide adenine dinucleotide (phosphate, quinone); diaphorase; flavoprotein NAD(P)H-quinone reductase; menadione oxidoreductase; menadione reductase; naphthoquinone reductase; p-benzoquinone reductase; phylloquinone reductase; reduced NAD(P)H dehydrogenase; reduced nicotinamide-adenine dinucleotide (phosphate) dehydrogenase; viologen accepting pyridine nucleotide oxidoreductase; vitamin K reductase; vitamin-K reductase; NQOR-RXN.d.metaexp.CPD-12128_CPD-9723_NADP_NADPH
EC numbers: 1.6.5.2 (NAD(P)H dehydrogenase (quinone))
Source identifiers: ModelSEED rxn36818, ModelSEED rxn36896
MetaNetX MNXR182058
